MNXR121103: reaction in the MetaNetX namespace

Reaction: a [PqsC protein]-L-cysteine + 1-(2-aminophenyl)decane-1,3-dione + CO2 = (2-aminobenzoyl)acetate + S-octanoyl-L-cysteine residue + H(+)
Mass and charge balanced.
Compounds:
- a [PqsC protein]-L-cysteine (MNXM1089809; metacycM:PqsC-L-cysteine), C3H5NOS*2, charge 0, SMILES [*]N[C@@H](CS)C([*])=O
- 1-(2-aminophenyl)decane-1,3-dione (MNXM1368562; chebi:133039), C16H23NO2, charge 0, SMILES CCCCCCCC(=O)CC(=O)C1=C(N)C=CC=C1
- CO2 (MNXM13; chebi:16526), CO2, charge 0, SMILES O=C=O
- (2-aminobenzoyl)acetate (MNXM162517; chebi:131446), C9H8NO3, charge -1, SMILES NC1=C(C(=O)CC(=O)[O-])C=CC=C1
- S-octanoyl-L-cysteine residue (MNXM163744; chebi:133029), C11H19NO2S*2, charge 0, SMILES [*]N[C@@H](CSC(=O)CCCCCCC)C([*])=O
- H(+) (MNXM1; mnx:PROTON), H, charge 1, SMILES [H+]

The same reaction in each source database:
- MetaCyc RXN-17707: (2-aminobenzoyl)acetate + a [PqsC protein]-S-octanoyl-L-cysteine + H+ => 1-(2-aminophenyl)decane-1,3-dione + a [PqsC protein]-L-cysteine + CO2
